Chronic Activation of AMPK Induces Mitochondrial Biogenesis through Differential Phosphorylation and Abundance of Mitochondrial Proteins in Dictyostelium discoideum
Chronic Activation of AMPK Induces Mitochondrial Biogenesis through Differential Phosphorylation and Abundance of Mitochondrial Proteins in Dictyostelium discoideum. Malgorzata Heidorn-Czarna, et al. Int J Mol Sci. 2021 Nov;22(21):11675. PMC8584165, F6

A hypothetical scenario of the events leading to enhanced mitochondrial biogenesis and reduced growth rate of D. discoideum vegetative cells in the presence of chronically active catalytic AMPKα subunit. The directions of short green, red and orange arrows specify either change in the protein abundance/phosphorylation level or direction of a specific process in the presence of chronically active AMPKα subunit. Black lines ending with arrowheads indicate activating effects, while perpendicular lines indicate inhibiting effects. Black dotted lines indicate hypothetical processes. Chronically active AMPK leads to the inhibition of the mTORC1 pathway via dephosphorylation-dependent events including the SHKA-Rab1A-mTORC1 route and/or the AMPK-LAMTOR1-mTORC1 pathway, which in consequence results in a decrease in cell growth and division. Enhanced mitochondrial biogenesis is induced by not yet identified mitochondrial protein target which upon direct or indirect phosphorylation by AMPK leads to dramatic changes in the abundance and/or phosphorylation-dependent activity of mitochondrial proteins involved in energy metabolism, protein synthesis and membrane biogenesis. This in turn causes the presence of increased mitochondrial mass and level of cellular ATP. SHKA, dual-specificity protein kinase SHKA; Ras1A, Ras-related protein Ras1A; mTORC1, mechanistic target of rapamycin complex 1; LAMTOR1, Ragulator complex protein Lamtor1. Created with BioRender.com.
